Relations of Homo sapiens PRPF3 in Comparative Toxicogenomics Database, through Pathway Commons
Pathway Commons computed the links between genes from records about chemicals. Many just mean that two genes share a chemical or a treatment in the cited papers.

PRPF3 has its state changed by CXCL8 [PMID 25435355, 28238931]; HSPA1A [PMID 25435355, 31730894].
PRPF3 is affected by FR900359 [PMID 37730182]; Lactic Acid [PMID 30851411]; N(alpha)-methyl-L-tryptophan [PMID 31054353]; Vitamin E [PMID 19244175]; aflatoxin B1 [PMID 27153756]; atrazine [PMID 22378314]; benzo[a]pyrene [PMID 25435355, 27901495]; bisphenol A [PMID 25181051, 29275510, 33221593, 33670352, 34947998]; caffeine [PMID 35688186]; cisplatin [PMID 27392435]; cyclosporin A [PMID 20106945]; ivermectin [PMID 32959892]; methotrexate [PMID 24449571]; perfluorohexanesulfonic acid [PMID 25812627]; perfluorononanoic acid [PMID 25812627]; perfluorooctane-1-sulfonic acid [PMID 25812627]; perfluorooctanoic acid [PMID 25812627]; ribonucleotide; sunitinib [PMID 31533062]; valproic acid [PMID 23179753, 25979313, 27188386].